Candidate Homo sapiens genes, from OCR of the figure and alias matching: IRF6, MYD88, TLR4, NFKB1, MAPK1, MAPK3, MAPK11, MAPK12, MAPK13, MAPK14, MAPK8, MAPK9, MAPK10, EPHB2, FOS, FOSB, JUN, JUNB, JUND, KCNA2, MAPKAPK2, PTGS2, IL1A, IL1B, NOS2, ISYNA1, TNF, IL6, CRK, AIMP2, GRAP2, AHSA1, POLDIP2

Caption: MAPK signaling pathway and targets of inhibitors against neuroinflammation in AD. AD, Alzheimer's disease; 1, MW01-2-069A-SRM; 2, MW181; 3, MMI-0100; 4, methanol extracts of Piper sarmentosum roots; 5, EGB761; 6, cryptolepine; 7, VB-037; 8, dexmedetomidine; 9, Hominis placenta; 10. BJe; 11, diammonium glycyrrhizinate; 12, tripterygium glycosides; 13, LX007; 14, pseudane-VII; 15, sorbinil and zopolrestat; 16, Artemisiae Iwayomogii Herba; 17, tectorigenin; 18, circumdatin D; 19, 1-O-acetylbritannilactone; 20, Ganoderma lucidum extract GLE; 21, Atractylodis Rhizoma Alba ethanolic extract; 22, ulmoidol; Aβ, amyloid β; LPS, lipopolysaccharide; TLRs, Toll-like receptors; MyD88, myeloid differentiation factor 88; IKK, IκB kinase; JNK, c-Jun NH2-terminal kinases; MK2, MAPK-activated protein kinase II; AP-1, activator protein 1.
Paper: Inflammatory signaling pathways in the treatment of Alzheimer's disease with inhibitors, natural products and metabolites (Review). Yujia Zheng, et al. Int J Mol Med. 2023 Nov;52(5). PMC10558228, F2
Pathway figure: MAPK signaling pathway and targets of inhibitors against neuroinflammation in AD
